CARMN (Homo sapiens): relations recorded in Comparative Toxicogenomics Database

CARMN is affected by DDT [PMID 25014179]; Dasatinib [PMID 20579391]; aflatoxin B1 [PMID 27153756]; benzo[a]pyrene [PMID 27901495]; bisphenol A [PMID 31601247]; nickel atom [PMID 24768652, 25583101]; propanal [PMID 26079696]; sodium arsenite [PMID 25493608, 29301061]; tebuconazole [PMID 30458266]; trichostatin A [PMID 26705709]; valproic acid [PMID 26705709, 29154799].